tetrathionate oxidation (MetaCyc pathway; reactions matched in BKMS-react)

1. tetrathionate + H2O = thiosulfate + sulfate + sulfur + 2 H+
   enzyme: no enzyme assigned; tetrathionate hydrolase (EC 3.12.1.B1)
   note: natural substrates
   ids: MetaCyc RXN-10852; BRENDA BR50767
Gene names in square brackets are Swiss-Prot proteins with that EC number.